Enzyme: DET1
Organism: Homo sapiens
Modification: ubiquitination
Protein name: DET1 homolog

Substrates and sites (the sources may list a subunit or partner of the modifying enzyme):
- CRTC2: Lys212 [SIGNOR; PMID 17805301]; Lys629 [SIGNOR; PMID 17805301]